Organism: Oleidesulfovibrio alaskensis (strain ATCC BAA-1058 / DSM 17464 / G20) (Desulfovibrio alaskensis)

Sub-pathway: biotin from 7,8-diaminononanoate
Step 2 of 2: Biotin synthase, gene bioB (Dde_2655), UniProt Q30XZ5, EC 2.8.1.6
  (4R,5S)-dethiobiotin + (sulfur carrier)-SH + 2 reduced [2Fe-2S]-[ferredoxin] + 2 S-adenosyl-L-methionine = (sulfur carrier)-H + biotin + 2 5'-deoxyadenosine + 2 L-methionine + 2 oxidized [2Fe-2S]-[ferredoxin] [RHEA:22060]
  Cofactors: [4Fe-4S] cluster, [2Fe-2S] cluster
  Evidence for the pathway: by sequence model

Pathway: biotin biosynthesis (cofactor biosynthesis) in Oleidesulfovibrio alaskensis (strain ATCC BAA-1058 / DSM 17464 / G20) (Desulfovibrio alaskensis).
